Operon: yjbB
Species: Escherichia coli K-12 MG1655
Database: RegulonDB 14.5
Location: 4227731-4229362, forward strand
Promoter sequences: the transcription start is the capital letter

Genes in order:
1. yjbB (b4020): putative inorganic phosphate export protein YjbB

Transcription units:
- yjbB, from promoter yjbBp, start -129 from yjbB, sequence aacagggcgctcaatgagtgccctgtctctttattaatatgaaacacttatactggaaacAggctggaataatcttagccg. Weak evidence.
